Tetrahydrofolate biosynthesis II

Organism: Oryza sativa
Source: Plant Reactome R-OSA-1119523; GO: tetrahydrofolate biosynthetic process (GO:0046654)

Parent pathway: Cofactor biosyntheses

tetrahydrofolate biosynthesis II
Developed by Gramene.org

Steps in order:

(1) GTP cyclohydrolase I
GTP is converted to 7,8-dihydroneopterin 3'-triphosphate by enzymatic activity of GTP cyclohydrolase I.
Equation: GTP + H2O → HCOOH + DHNTP
Location: cytosol
Catalysed by: GTP cyclohydrolase I (LOC_OS04G56710.1), GTP cyclohydrolase I activity (EC 3.5.4.16)
Where:
  HCOOH = formate
  DHNTP = 7,8-dihydroneopterin 3'-triphosphate(4-)
Leads to: step 2

(2) 7,8-dihydroneopterin 3'-triphosphate+H2O->dihydroneopterin phosphate+diphosphate
7,8-dihydroneopterin 3'-triphosphate is converted to dihydroneopterin phosphate by enzymatic activity of an unknown gene product.
Equation: DHNTP + H2O → dihydroneopterin phosphate + PPi
Location: cytosol
Where:
  dihydroneopterin phosphate = 7,8-dihydroneopterin 3'-phosphate
Leads to: step 3

(3) dihydroneopterin phosphate+H2O->dihydro-neo-pterin+phosphate
Dihydroneopterin phosphate is converted to dihydro-neo-pterin by enzymatic activity of an unknown gene product.
Equation: dihydroneopterin phosphate + H2O → dihydroneopterin + Pi
Location: cytosol
Where:
  dihydroneopterin = 7,8-dihydroneopterin
Leads to: step 4

(4) dihydroneopterin aldolase
Dihydro-neo-pterin is converted to 6-hydroxymethyl-dihydropterin by enzymatic activity of dihydroneopterin aldolase.
Equation: dihydroneopterin → glycolaldehyde + 6-hydroxymethyl-dihydropterin
Location: cytosol
Catalysed by: dihydroneopterin aldolase, dihydroneopterin aldolase activity (EC 4.1.2.25)
Where:
  dihydroneopterin aldolase = any of dihydroneopterin aldolase (LOC_OS08G44210.1) (Os08g0556200), dihydroneopterin aldolase (LOC_OS06G06100.1) (Os06g0154600), dihydroneopterin aldolase (LOC_OS09G38759.1) (Os09g0560500)
Leads to: step 5

(5) 2-amino-4-hydroxy-6-hydroxymethyldihydropteridine pyrophosphokinase
6-hydroxymethyl-dihydropterin is converted to 2-amino-4-hydroxy-6-hydroxylmethyl-7,8-dihydropteridine diphosphate by enzymatic activity of 2-amino-4-hydroxy-6-hydroxymethyldihydropteridine pyrophosphokinase.
Equation: 6-hydroxymethyl-dihydropterin + ATP → 2-amino-4-hydroxy-6-hydroxymethyl-7,8-dihydropteridine diphosphate + AMP
Location: cytosol
Catalysed by: 2-amino-4-hydroxy-6-hydroxymethyldihydropteridine diphosphokinase, 2-amino-4-hydroxy-6-hydroxymethyldihydropteridine diphosphokinase activity (EC 2.7.6.3)
Where:
  2-amino-4-hydroxy-6-hydroxymethyl-7,8-dihydropteridine diphosphate = (2-amino-4-hydroxy-7,8-dihydropteridin-6-yl)methyl trihydrogen diphosphate
  2-amino-4-hydroxy-6-hydroxymethyldihydropteridine diphosphokinase = any of folic acid synthesis protein (LOC_OS07G42632.1) (Os07g0618500), OsFBX395 - F-box domain containing protein (LOC_OS11G03680.1)
Leads to: step 8

(6) aminodeoxychorismate synthase
Chorismate is converted to 4-amino-4-deoxychorismate by enzymatic activity of an unknown gene product.
Equation: CRSM [plastid stroma] + L-Gln [cytosol] → 4-amino-4-deoxychorismate [cytosol] + L-Glu [cytosol]
Where:
  CRSM = chorismic acid
  L-Gln = L-glutamine zwitterion
  4-amino-4-deoxychorismate = 4-amino-4-deoxychorismic acid
  L-Glu = L-glutamate(1-)
Leads to: step 7

(7) aminodeoxychorismate lyase
4-amino-4-deoxychorismate is converted to p-aminobenzoate by enzymatic activity of an unknown gene product.
Equation: 4-amino-4-deoxychorismate → ABENZ + PYR
Location: cytosol
Where:
  ABENZ = 4-aminobenzoic acid
  PYR = pyruvate
Leads to: step 13, step 8

(8) Dihydropteroate synthase
Equation: ABENZ + 2-amino-4-hydroxy-6-hydroxymethyl-7,8-dihydropteridine diphosphate → 7,8-dihydropteroate + PPi
Location: cytosol
Catalysed by: dihydropteroate synthase, dihydropteroate synthase activity (EC 2.5.1.15)
Where:
  7,8-dihydropteroate = 7,8-dihydropteroic acid
  dihydropteroate synthase = any of folic acid synthesis protein (LOC_OS07G42632.1) (Os07g0618500), vacuolar protein-sorting protein bro1 (LOC_OS10G35250.1) (Os10g0495300)
Leads to: step 9

(9) dihydrofolate synthetase
7,8-dihydropteroate is converted to 7,8-dihydrofolate by enzymatic activity of an unknown gene product.
Equation: 7,8-dihydropteroate + ATP + L-Glu → DHF + ADP + Pi
Location: cytosol
Where:
  DHF = dihydrofolate(2-)
Leads to: step 10

(10) dihydrofolate reductase
7,8-dihydrofolate is converted to tetrahydrofolate by enzymatic activity of dihydrofolate reductase.
Equation: DHF + NADPH + H+ → NADP+ + THF
Location: cytosol
Catalysed by: dihydrofolate reductase, dihydrofolate reductase activity (EC 1.5.1.3)
Where:
  THF = (6S)-5,6,7,8-tetrahydrofolate(2-)
  dihydrofolate reductase = any of bifunctional dihydrofolate reductase-thymidylate synthase (LOC_OS12G26060.1) (Os12g0446900), bifunctional dihydrofolate reductase-thymidylate synthase (LOC_OS11G29390.1) (Os11g0484400)
Leads to: step 12, step 11
Leads on, in another pathway, to: Glycine hydroxymethyltransferase (in Glycine biosynthesis I); Glycine hydroxymethyltransferase II (in Folate polyglutamylation I)

(11) tetrahydrofolate synthase
Tetrahydrofolate is converted to THF-L-glutamate by enzymatic activity of tetrahydrofolate synthase.
Equation: ATP + L-Glu + THF → ADP + Pi + THF-L-glutamate
Location: cytosol
Catalysed by: tetrahydrofolate synthase, tetrahydrofolylpolyglutamate synthase activity (EC 6.3.2.17)
Where:
  THF-L-glutamate = 5,6,7,8-tetrahydrofolyl-L-glutamic acid
  tetrahydrofolate synthase = any of folylpolyglutamate synthetase (LOC_OS10G35940.1) (Os10g0503200), Mur ligase family protein (LOC_OS12G42870.1), folylpolyglutamate synthase (LOC_OS03G02030.1) (Os03g0111100), Mur ligase family protein (LOC_OS10G40130.1) (MURE)

(12) folylpolyglutamate synthetase
A tetrahydrofolate polyglutamate is converted into A tetrahydrofolate polyglutamate by enzymatic activity of glycine hydroxymethyltransferase.
Equation: ATP + a tetrahydrofolate polyglutamate + L-Glu → ADP + Pi + a tetrahydrofolate polyglutamate
Location: cytosol
Catalysed by: tetrahydrofolate synthase, tetrahydrofolylpolyglutamate synthase activity (EC 6.3.2.17)
Follows, from another pathway: Glycine hydroxymethyltransferase (in Glycine biosynthesis I)

(13) p-aminobenzoate+UDP-D-glucose->p-aminobenzoate-beta-D-glucopyranosyl ester+UDP
Equation: ABENZ + UDP-Glc → p-aminobenzoate-beta-D-glucopyranosyl ester + UDP
Location: cytosol
Where:
  UDP-Glc = UDP-alpha-D-glucose(2-)

(14) methenyltetrahydrofolate cyclohydrolase
5,10-methenyl-H4PteGlu(n) is converted to an N10-formyl-tetrahydrofolate by enzymatic activity of an unknown gene product.
Equation: 5,10-methenyl-H4PteGlu(n) + H2O → an N10-formyl-tetrahydrofolate
Location: cytosol
Leads to: step 15

(15) an N10-formyl-tetrahydrofolate+ADP+phosphate->a tetrahydrofolate polyglutamate+ATP+formate
Equation: an N10-formyl-tetrahydrofolate + ADP + Pi → a tetrahydrofolate polyglutamate + ATP + HCOOH
Location: cytosol
Catalysed by: formate--tetrahydrofolate ligase (LOC_OS09G27420.1) (Os09g0446800)

Participating genes (14): LOC_OS04G56710.1, LOC_OS12G42870, LOC_Os11g03680, MURE, Os03g0111100, Os06g0154600, Os07g0618500, Os08g0556200, Os09g0446800, Os09g0560500, Os10g0495300, Os10g0503200, Os11g0484400, Os12g0446900